smarca5 (ZFIN:ZDB-GENE-021125-1)
GO-CAM causal activity model. Organism: Danio rerio.

Annotated activities:
- smarca5 acts causally upstream of or within retina development in camera-type eye [mutant phenotype: PMID 15716491]
- smarca5 acts causally upstream of or within cardiac ventricle development [mutant phenotype: PMID 25517466]